Caption: A) Biosynthetic pathway of ascamycin/dealanylascamycin. B) Biosynthetic pathway for 5′-O-sulfonamide group formation.
Paper: Characterization of Biosynthetic Genes of Ascamycin/Dealanylascamycin Featuring a 5′-O-Sulfonamide Moiety in Streptomyces sp. JCM9888. Chunhua Zhao, et al. PLoS One. 2014;9(12):e114722. PMC4257720, F3
Pathway figure: Characterization of Biosynthetic Genes of Ascamycin/Dealanylascamycin Featuring a 5′-O-Sulfonamide Moiety in Streptomyces sp. JCM9888
